Mipep (MGI:MGI:1917728)
GO-CAM causal activity model. Organism: Mus musculus.

Other statements:
- Mipep (located in mitochondrion (part of brain)) [high throughput direct assay: PMID 14651853]
- Mipep (located in mitochondrion (part of liver)) [high throughput direct assay: PMID 14651853]
- Mipep (located in mitochondrion (part of metanephros)) [high throughput direct assay: PMID 14651853]
- Mipep (located in mitochondrion) [high throughput direct assay: PMID 18614015]